tri-o-cresyl phosphate
Rattus norvegicus, Comparative Toxicogenomics Database, MeSH C025541

Tri-o-cresyl phosphate results in decreased activity of protein:
- Ache, Pnpla6 (PMID 7713347)

Tri-o-cresyl phosphate results in increased expression of protein:
- Atg5, Becn1 (PMID 25385720)

Effects on cell and tissue processes:
- tri-o-cresyl phosphate results in increased autophagy, in Spermatogonia, Stem Cells (PMID 25385720)
- tri-o-cresyl phosphate affects calcium ion homeostasis, in Cerebral Cortex, Microsomes (PMID 30056177)
- tri-o-cresyl phosphate results in decreased cell population proliferation, in Spermatogonia, Stem Cells (PMID 25385720)
- tri-o-cresyl phosphate analog results in decreased lysine decarboxylase activity, in PC12 Cells (PMID 25264276)
- tri-o-cresyl phosphate results in increased organelle disassembly, in Spermatogonia, Stem Cells, Mitochondria (PMID 25385720)
- tri-o-cresyl phosphate results in increased organelle disassembly, in Spermatogonia, Stem Cells, Endoplasmic Reticulum (PMID 25385720)
- tri-o-cresyl phosphate results in decreased organ growth, in Kidney (PMID 28321044)
